MNXR117842: ent-manool synthase

Reaction: diphosphate + ent-manool = ent-copalyl diphosphate + H2O
Mass and charge balanced.
EC numbers: 4.2.3; 4.2.3.-

The same reaction in each source database:
- MetaCyc RXN-12996 (ent-manool synthase): (-)-ent-copalyl diphosphate + H2O => ent-manool + diphosphate
- Rhea 40031: ent-copalyl diphosphate + H2O = ent-manool + diphosphate
- ModelSEED rxn23299 (ent-manool synthase; RXN-12996.c): H2O + Copalyl diphosphate = PPi + H+ + ent-manool
